5-methyldeoxycytosine
Mus musculus, Comparative Toxicogenomics Database, MeSH C065701

Effects on cell and tissue processes:
- [Cadmium Chloride results in increased DNA modification] which results in increased abundance of 5-methyldeoxycytosine, in Neural Stem Cells, Cell Line, Tumor (PMID 25111876)
